Kinetic measurements of one enzymatic reaction
Enterococcus faecalis: kanamycin kinase (EC 2.7.1.95), aphA (P0A3Y5). Source: Broad spectrum aminoglycoside phosphotransferase type III from Enterococcus: overexpression, purification, and substrate specificity (PMID 8204627).
  forward direction; rate law Substrate inhibition; recombinant; pH 7.5, 37 °C; Ki(Paromomycin) 0.00053 ± 0.00011 M, kcat 3.62 ± 0.25 s^-1, Km(Paromomycin) 1.95e-05 ± 3.5e-06 M, kcat/Km(Paromomycin) 1.86e+05 M^-1 s^-1, concentration(unknown compound) 0.035 mg/ml, concentration(ATP) 0.001 M, concentration(Paromomycin) 0 to 0.0025 M

Reaction: ATP + Paromomycin <-> ADP + Paromomycin 3'-phosphate (SABIO-RK)
MetaNetX Reaction: MNXR130181